Organism: Mycobacterium tuberculosis (strain ATCC 25618 / H37Rv)

Member: Purine nucleoside phosphorylase, gene punA (Rv3307), UniProt P9WP01, EC 2.4.2.1
  a purine 2'-deoxy-D-ribonucleoside + phosphate = a purine nucleobase + 2-deoxy-alpha-D-ribose 1-phosphate [RHEA:36431]
  Function: The purine nucleoside phosphorylases catalyze the phosphorolytic breakdown of the N-glycosidic bond in the beta-(deoxy)ribonucleoside molecules, with the formation of the corresponding free purine bases and pentose-1-phosphate. Cleaves guanosine, inosine, 2'-deoxyguanosine and 2'-deoxyinosine.

Pathway: purine nucleoside salvage (purine metabolism) in Mycobacterium tuberculosis (strain ATCC 25618 / H37Rv).
